Integrated DIA proteomics and lipidomics analysis on non-small cell lung cancer patients with TCM syndromes
Integrated DIA proteomics and lipidomics analysis on non-small cell lung cancer patients with TCM syndromes. Song Cang, et al. Chin Med. 2021;16:126. PMC8627049, F7

The pathway map of identified lipid and protein biomarkers involved in lipid metabolism

Possible Homo sapiens genes, matched automatically to the figure's text: PCSK9, LDLR, ANGPTL3, LPL, TG, PRDX6, PC, ALDOC
